phosphopantothenate biosynthesis I (MetaCyc pathway; reactions matched in BKMS-react)

- pantoate-beta-alanine ligase (AMP-forming) (EC 6.3.2.1) [Saccharomyces cerevisiae S288C PAN6; Escherichia coli K-12 panC; Arabidopsis thaliana At5g48840; Bacillus subtilis subsp. subtilis str. 168 panC]: ATP + (R)-pantoate + beta-alanine = AMP + diphosphate + (R)-pantothenate
   note: natural substrates
   ids: KEGG R02473; MetaCyc PANTOATE-BETA-ALANINE-LIG-RXN; SABIO-RK 2406; BRENDA BR101
- 2-dehydropantoate 2-reductase (EC 1.1.1.169) [Saccharomyces cerevisiae S288C PAN5; Escherichia coli K-12 panE; Arabidopsis thaliana KPR; Bacillus subtilis subsp. subtilis str. 168 panE]; ketol-acid reductoisomerase (NADP+) (EC 1.1.1.86) [Saccharomyces cerevisiae S288C ILV5; Escherichia coli K-12 ilvC; Arabidopsis thaliana At3g58610; Bacillus subtilis subsp. subtilis str. 168 ilvC]: (R)-pantoate + NADP+ = 2-dehydropantoate + NADPH + H+
   note: natural substrates
   ids: KEGG R02472; MetaCyc 2-DEHYDROPANTOATE-REDUCT-RXN; SABIO-RK 2405; BRENDA BR29231,BS187414,BS434963
- 3-methyl-2-oxobutanoate hydroxymethyltransferase (EC 2.1.2.11) [Saccharomyces cerevisiae S288C ECM31; Escherichia coli K-12 panB; Arabidopsis thaliana KPHMT1, KPHMT2; Bacillus subtilis subsp. subtilis str. 168 panB]: 5,10-methylenetetrahydrofolate + 3-methyl-2-oxobutanoate + H2O = tetrahydrofolate + 2-dehydropantoate
   note: multi-step reaction; natural substrates, multi-step reaction
   ids: KEGG R01226; MetaCyc 3-CH3-2-OXOBUTANOATE-OH-CH3-XFER-RXN; SABIO-RK 1455; BRENDA BR43940
- pantoate kinase (EC 2.7.1.169); pantothenate kinase (EC 2.7.1.33) [Homo sapiens PANK1, PANK2, PANK3; Mus musculus Pank1, Pank2, Pank3; Saccharomyces cerevisiae S288C CAB1; Escherichia coli K-12 coaA; Arabidopsis thaliana PANK1, PANK2; Bacillus subtilis subsp. subtilis str. 168 coaA, coaX]: ATP + (R)-pantothenate = ADP + (R)-4'-phosphopantothenate
   note: natural substrates
   ids: KEGG R03018; MetaCyc PANTOTHENATE-KIN-RXN; SABIO-RK 2868; BRENDA BR47773
Gene names in square brackets are Swiss-Prot proteins with that EC number.